Coenzyme A biosynthesis in Borrelia garinii subsp. bavariensis (strain ATCC BAA-2496 / DSM 23469 / PBi) (Borreliella bavariensis)

Class: Cofactor biosynthesis

Sub-pathway: CoA from (R)-pantothenate
Step 1 of 5: Type III pantothenate kinase, gene coaX (BG0536), UniProt Q660Z6, EC 2.7.1.33
  (R)-pantothenate + ATP = (R)-4'-phosphopantothenate + ADP + H(+) [RHEA:16373]
  Cofactors: NH4(+), K(+)
  Location: Cytoplasm
  Evidence for the pathway: by sequence model
Step 4 of 5: Phosphopantetheine adenylyltransferase, gene coaD (BG0724), UniProt Q660H0, EC 2.7.7.3
  (R)-4'-phosphopantetheine + ATP + H(+) = 3'-dephospho-CoA + diphosphate [RHEA:19801]
  Cofactors: Mg(2+)
  Location: Cytoplasm
  Function: Reversibly transfers an adenylyl group from ATP to 4'-phosphopantetheine, yielding dephospho-CoA (dPCoA) and pyrophosphate.
  Evidence for the pathway: by sequence model
Step 5 of 5: Dephospho-CoA kinase, gene coaE (BG0557), UniProt Q660X7, EC 2.7.1.24
  3'-dephospho-CoA + ATP = ADP + CoA + H(+) [RHEA:18245]
  Location: Cytoplasm
  Function: Catalyzes the phosphorylation of the 3'-hydroxyl group of dephosphocoenzyme A to form coenzyme A.
  Evidence for the pathway: by sequence model
